Caption: Our simulation consists of four consecutive models (left to right). Given the position of the sun, a realistic skylight model [] provides the predicted luminance, degree and angle of linear polarisation for every point in the sky-dome. This provides input to the eye model, based on biological data from insects [, ], which defines an array of polarisation sensitive photo-receptors facing different parts of the sky, and uses opponent processing to produce luminance-independent POL-neuron responses. The compass model provides a hypothesis for the unknown neural process that converts the POL-neuron response to a true compass signal in the TB1 neurons; this also utilises information about tilt of the sensor array, and allows for the movement of the sun with passing time. Finally, the compass neurons’ output is used along with speed as input to an anatomically grounded model of the central complex [] which performs path integration and produces an output signal that can steer the insect back home. Blue boxes represent known systems in the pathway of the skylight; the red box represents a fuzzy/unknown system, which is the main focus of modelling in this paper.
Paper: From skylight input to behavioural output: A computational model of the insect polarised light compass. Evripidis Gkanias, et al. PLoS Comput Biol. 2019 Jul;15(7):e1007123. PMC6638774, F1
Pathway figure: From skylight input to behavioural output: A computational model of the insect polarised light compass
